Text mining of the figure suggests these Mus musculus genes: Tgfbr2, Smad3, Sco1

Caption: lncRNAs regulate hepatic fibrosis via TGF-β signaling pathway. a MALAT1 represses SIRT1 to inhibit the deacetylation of Smad3. Then the deacetylation of Smad3 binds to fibrogenic genes, such as colIα1, to induce the expression of colIα1. b lnc-LFAR1 is induced by Smad2/3 and in turn to promote the phosphorylation of Smad2/3, that provides a positive feedback loop to enhance Smad2/3 binding to the target gene, therefore causing the high expression of colIα1 and α-SMA. The deposition of ECM and activation of HSCs contribute to the hepatic fibrosis
Paper: The roles of lncRNA in hepatic fibrosis. Hu Peng, et al. Cell Biosci. 2018;8:63. PMC6282372, Fig. 2
Pathway figure: lncRNAs regulate hepatic fibrosis via TGFB signaling pathway
